Pathway figure: Beneficial Effects of Extracellular Vesicles on Vascular FunctionAn increasing body of evidence points out the beneficial influence of certain EVs of diverse cellular sources in cardiovascular biology
Paper: Endothelial- and Immune Cell-Derived Extracellular Vesicles in the Regulation of Cardiovascular Health and Disease. Felix Jansen, et al. JACC Basic Transl Sci. 2017 Dec;2(6):790-807. PMC6059011, F3
Automatic matches of the figure's words to Homo sapiens gene names (unchecked): MIR223, MIR222, MIR126, JMJD6, ICAM1, CRK, MAPK14, MAPK1, AIMP2, GRAP2, AHSA1, POLDIP2, MAPK11, MAPK12, MAPK13, SPRED1, MIR145

Caption: Beneficial Effects of Extracellular Vesicles on Vascular FunctionAn increasing body of evidence points out the beneficial influence of certain EVs of diverse cellular sources in cardiovascular biology. This figure illustrates the favorable effects of EVs on endothelial and vascular function, atherosclerosis, and plaque stabilization. Endothelial EVs reduce endothelial apoptosis by inhibition of p38 activity mediated by an annexin I/phosphatidylserine receptor-dependent mechanism, contributing to endothelial protection. Moreover, endothelial EVs decrease endothelial regenerating cell apoptosis, facilitating endothelial repair. Platelet-derived MVs induce alterations in the endothelial-regenerating cell secretome toward a more proangiogenic profile and amplify vascular protection. Among the biological content transferred by EVs into target cells, miRNAs play a crucial role. Endothelial EVs promote vascular endothelial repair by inhibition of SPRED1 by delivering functional miRNA-126. Endothelial EVs promote anti-inflammatory effects by reducing endothelial ICAM-1 expression by the transfer of functional miRNA-222 into recipient cells. Exosomes from KLF-2-transduced or shear-stress-stimulated endothelial cells attribute to atheroprotection by transferring miRNA-143/145. Circulating leukocyte- and platelet-derived miRNA-223-containing exosomes penetrate the vascular wall, inhibit vascular smooth muscle cell proliferation and migration, resulting in decreased plaque size. Endothelial apoptotic bodies decrease vascular smooth muscle cell proliferation, limit plaque size, and increase plaque stability by miRNA-126-dependent inhibition of G-protein signaling (RGS16) pathway. MV = microvesicle; other abbreviations as in and .
